An enzyme

Reaction:
Hydrolyses mouse Ren2 protein (a species of prorenin present in the submandibular gland) on the carboxy side of the arginine residue at the Lys-Arg! pair in the N-terminus, to yield mature renin

This enzyme is kallikrein 13.
EC 3.4.21.119
Class: Hydrolases > Acting on peptide bonds (peptidases) > Serine endopeptidases
Also called: KLK13; kallikrein mK13; mGK-13; mK13; mKLK13; prorenin converting enzyme 1; PRECE-1; prorenin-converting enzyme; PRECE; proteinase P

Comment:
The enzyme is specific for prorenin from the mouse submandibular gland, as prorenin from the mouse kidney (Ren1) and human prorenin are not substrates [1]. Site-directed mutagenesis studies have shown that the enzyme will also cleave prorenin when Lys-Arg is replaced by Arg-Arg or Gln-Arg but the rate of reaction is much slower when Lys-Lys is used. This enzyme is also able to process pro-interleukin-1beta (pro-IL-1beta) in mouse submandibular gland to form IL-1beta [4]. Belongs in peptidase family S1A.

Orthologs:
kallikrein 13 (KLK13, K09463): human KLK13

History:
EC 3.4.21.119 created 2006

References:
Nakayama K et al. Substrate specificity of prorenin converting enzyme of mouse submandibular gland. Analysis using site-directed mutagenesis. J Biol Chem 265:21027-31 (1990) PMID:2250008
Kim WS et al. A processing enzyme for prorenin in mouse submandibular gland. Purification and characterization. J Biol Chem 265:5930-3 (1990) PMID:2180937
Kikkawa Y et al. Prorenin processing and restricted endoproteolysis by mouse tissue kallikrein family enzymes (mK1, mK9, mK13, and mK22). Biochim Biophys Acta 1382:55-64 (1998) PMID:9507064
Yao C et al. Tissue kallikrein mK13 is a candidate processing enzyme for the precursor of interleukin-1beta in the submandibular gland of mice. J Biol Chem 281:7968-76 (2006) PMID:16423834
